Text mining of the figure suggests these Homo sapiens genes: ASIC3, TRPV1, BDNF

Caption: Neurobiology of pain in laboratory rats (Rattus norvegicus). The nociceptive pathway consists of 5 phases that are necessary to perceive pain. 1. Transduction: the transformation of a harmful stimulus into an electrical signal (or action potential) through the action of peripheral receptors (BR2, ASIC3, TRPV1, TrkA) that are activated by inflammatory mediators from mast cells, platelets, macrophages, and tissue damage. 2. Transmission: the action potentials are transmitted to the spinal cord laminae via first-order neurons (marked in blue) where they synapse with second-order neurons (marked in green). Laminae I, II, and V receive nociceptive input from Aδ and C fibers. 3. Modulation: the response to harmful stimuli in the inhibitory and excitatory interneurons of the spinal cord can increase or be inhibited depending on the participation of mediators such as SP, BDNF, CGRP, GLU, and ASP and their action on the membrane receptors of the postsynaptic neurons. 4. Projection: second-order neurons project the electrical signal to supraspinal centers through, for example, the spinothalamic tract, which is considered the most important for nociception. 5. Perception: once the signal reaches the higher brain centers, the thalamus connects with neurons in regions like the somatosensory cortex, where the conscious perception of pain and the consequent physiological, endocrine, and behavioral changes in rodents take place. AMPA: α-amino-3-hydroxy-5-methyl-4-isoxazole propionic acid; ASIC3, acid-sensitive ion channel 3; ASP, aspartate; BDNF, brain-derived neurotrophic factor; BK, bradykinin; BR2, bradykinin receptor 2; CGRP, calcitonin gene-related peptide; CGRPr, calcitonin gene-related peptide receptor; DRG, dorsal root ganglion; GLU, glutamate; H+, hydrogen ions; H, histamine; IL, interleukins; LT, leukotrienes; NK1, neurokinin 1 receptor; NMDA, N-methyl-D-aspartate; NT, neurotrophins; PAF, platelet-activating factor; PG, prostaglandins; ROS, free radicals; SP, substance P; TNF, tumor necrosis factor; TrkA, tropomyosin receptor kinase A; TrkB, tropomyosin receptor-related kinase B; TRPV1; vanilloid receptor type 1 transient potential; TX, thromboxanes; 5HT, serotonin.
Paper: The neurobiology of pain and facial movements in rodents: Clinical applications and current research. Adriana Domínguez-Oliva, et al. Front Vet Sci. 2022;9:1016720. PMC9556725, F1
Pathway figure: Neurobiology of pain and facial movements in rodents: Clinical applications and current research
